MNXR101004: L-alanyl-D-glutamate transport in via proton symport (periplasm)

Reaction: PMF [side 1] + L-alanyl-D-glutamate [side 1] = PMF [side 2] + L-alanyl-D-glutamate [side 2]
Mass and charge balanced. Transport between compartments.
Compounds:
- PMF (MNXM01; mnx:PMF), H, charge 1, SMILES [H+]
- L-alanyl-D-glutamate (MNXM3630; chebi:61395), C8H13N2O5, charge -1, SMILES C[C@H]([NH3+])C(=O)N[C@H](CCC(=O)[O-])C(=O)[O-]

The same reaction in each source database:
- BiGG LALADGLUtpp (L-alanyl-D-glutamate transport in via proton symport (periplasm)): L-alanine-D-glutamate [cytosol] + H+ [cytosol] = L-alanine-D-glutamate [periplasm] + H+ [periplasm]
- Rhea 35123: L-alanyl-D-glutamate(out) + H(+)(out) = L-alanyl-D-glutamate(in) + H(+)(in)
